Caption: Feedback loops based on self-sustaining kinase activation or translation, hypothesized to play roles in maintaining persistent LTP and LTM. A stimulus (e.g., tetani or theta-bursts) releases glutamate, leading to increased postsynaptic Ca2+ via influx through NMDA receptors (NMDAR). Consequent depolarization leads to further Ca2+ influx through voltage-gated Ca2+ channels (VGCC). Ca2+ binds to calmodulin (not shown) and activates, directly or indirectly, kinases and signaling pathways including CaMKII, the adenylyl cyclase–cAMP–PKA pathway, and the Raf–Mek–ERK pathway. Upstream processes in these pathways, such as Ras activation, are omitted for clarity. Local protein synthesis is also activated subsequent to Ca2+ influx. Hypothesized positive feedback loops are indicated by plus signs. Within CaMKII holoenzymes, phosphorylated CaMKII subunits may phosphorylate and activate new or inactive subunits, persistently maintaining holoenzyme activity. The translational activator CPEB can aggregate in a self-perpetuating but regulated manner, possibly enabling a positive feedback loop that sustains increased translation. PKMζ is hypothesized to up-regulate translation of its own mRNA, sustaining high PKMζ activity and forming another positive feedback loop. ERK has also been hypothesized to persistently up-regulate its own activity, via phosphorylation and activation of its upstream activator, MEK kinase (; ). Following stimulus-induced phosphorylation of AMPARs by PKA, AMPAR dephosphorylation may become saturated, allowing basal PKA activity to maintain elevated AMPAR phosphorylation (). The activities of these kinases, and increased protein synthesis, may all cooperate to potentiate and maintain synaptic strength.
Paper: How can memories last for days, years, or a lifetime? Proposed mechanisms for maintaining synaptic potentiation and memory. Paul Smolen, et al. Learn Mem. 2019 May;26(5):133-150. PMC6478248, Figure 2
Pathway figure: Feedback loops based on self-sustaining kinase activation or translation, hypothesized to play roles in maintaining persistent LTP and LTM
